Ligand: triazine compound PC10
Type: synthetic organic

Targets:
1. PKR1 [PROKR1] (antagonist, selective; pIC50 7.0; human; PMID 21421710)
2. PKR2 [PROKR2] (antagonist; pIC50 5.9; human; PMID 21421710)